A biochemical reaction

Equation
Biotin amide + H2O <=> Biotin + Ammonia

Substrate-product pairs
  Biotin / Biotin amide (RC00010)

Name of this reaction: Biotin-amide amidohydrolase
KEGG reaction R01076

Enzymes
  biotinidase (EC 3.5.1.12)

Cross-references
  RHEA: 13084
